Type: complex
Organism: Homo sapiens

Curated causal relations that act on it:
TRAPPC1 (Trafficking protein particle complex subunit 1) is a component of [this complex].
  Evidence (PMID 27066478; Homo sapiens): Transport protein particle (TRAPP; also known as trafficking protein particle), a multimeric guanine nucleotide-exchange factor for the yeast GTPase Ypt1 and its mammalian homologue, RAB1, regulates multiple membrane trafficking pathways. TRAPP complexes exist in three forms, each of which activates Ypt1 or RAB1 through a common core of subunits and regulates complex localization through distinct subunits. Whereas TRAPPI and TRAPPII tether coated vesicles during endoplasmic reticulum to Golgi and intra-Golgi traffic, respectively, TRAPPIII has recently been shown to be required for autophagy.

TRAPPC11 (Trafficking protein particle complex subunit 11) is a component of [this complex].
  Evidence (PMID 27066478; Homo sapiens): Transport protein particle (TRAPP; also known as trafficking protein particle), a multimeric guanine nucleotide-exchange factor for the yeast GTPase Ypt1 and its mammalian homologue, RAB1, regulates multiple membrane trafficking pathways. TRAPP complexes exist in three forms, each of which activates Ypt1 or RAB1 through a common core of subunits and regulates complex localization through distinct subunits. Whereas TRAPPI and TRAPPII tether coated vesicles during endoplasmic reticulum to Golgi and intra-Golgi traffic, respectively, TRAPPIII has recently been shown to be required for autophagy.

TRAPPC12 (Trafficking protein particle complex subunit 12) is a component of [this complex].
  Evidence (PMID 27066478; Homo sapiens): Transport protein particle (TRAPP; also known as trafficking protein particle), a multimeric guanine nucleotide-exchange factor for the yeast GTPase Ypt1 and its mammalian homologue, RAB1, regulates multiple membrane trafficking pathways. TRAPP complexes exist in three forms, each of which activates Ypt1 or RAB1 through a common core of subunits and regulates complex localization through distinct subunits. Whereas TRAPPI and TRAPPII tether coated vesicles during endoplasmic reticulum to Golgi and intra-Golgi traffic, respectively, TRAPPIII has recently been shown to be required for autophagy.

TRAPPC2 (Trafficking protein particle complex subunit 2) is a component of [this complex].
  Evidence (PMID 27066478; Homo sapiens): Transport protein particle (TRAPP; also known as trafficking protein particle), a multimeric guanine nucleotide-exchange factor for the yeast GTPase Ypt1 and its mammalian homologue, RAB1, regulates multiple membrane trafficking pathways. TRAPP complexes exist in three forms, each of which activates Ypt1 or RAB1 through a common core of subunits and regulates complex localization through distinct subunits. Whereas TRAPPI and TRAPPII tether coated vesicles during endoplasmic reticulum to Golgi and intra-Golgi traffic, respectively, TRAPPIII has recently been shown to be required for autophagy.

TRAPPC2L (Trafficking protein particle complex subunit 2-like protein) is a component of [this complex].
  Evidence (PMID 27066478; Homo sapiens): Transport protein particle (TRAPP; also known as trafficking protein particle), a multimeric guanine nucleotide-exchange factor for the yeast GTPase Ypt1 and its mammalian homologue, RAB1, regulates multiple membrane trafficking pathways. TRAPP complexes exist in three forms, each of which activates Ypt1 or RAB1 through a common core of subunits and regulates complex localization through distinct subunits. Whereas TRAPPI and TRAPPII tether coated vesicles during endoplasmic reticulum to Golgi and intra-Golgi traffic, respectively, TRAPPIII has recently been shown to be required for autophagy.

TRAPPC3 (Trafficking protein particle complex subunit 3) is a component of [this complex].
  Evidence (PMID 27066478; Homo sapiens): Transport protein particle (TRAPP; also known as trafficking protein particle), a multimeric guanine nucleotide-exchange factor for the yeast GTPase Ypt1 and its mammalian homologue, RAB1, regulates multiple membrane trafficking pathways. TRAPP complexes exist in three forms, each of which activates Ypt1 or RAB1 through a common core of subunits and regulates complex localization through distinct subunits. Whereas TRAPPI and TRAPPII tether coated vesicles during endoplasmic reticulum to Golgi and intra-Golgi traffic, respectively, TRAPPIII has recently been shown to be required for autophagy.

TRAPPC4 (Trafficking protein particle complex subunit 4) is a component of [this complex].
  Evidence (PMID 27066478; Homo sapiens): Transport protein particle (TRAPP; also known as trafficking protein particle), a multimeric guanine nucleotide-exchange factor for the yeast GTPase Ypt1 and its mammalian homologue, RAB1, regulates multiple membrane trafficking pathways. TRAPP complexes exist in three forms, each of which activates Ypt1 or RAB1 through a common core of subunits and regulates complex localization through distinct subunits. Whereas TRAPPI and TRAPPII tether coated vesicles during endoplasmic reticulum to Golgi and intra-Golgi traffic, respectively, TRAPPIII has recently been shown to be required for autophagy.

TRAPPC5 (Trafficking protein particle complex subunit 5) is a component of [this complex].
  Evidence (PMID 27066478; Homo sapiens): Transport protein particle (TRAPP; also known as trafficking protein particle), a multimeric guanine nucleotide-exchange factor for the yeast GTPase Ypt1 and its mammalian homologue, RAB1, regulates multiple membrane trafficking pathways. TRAPP complexes exist in three forms, each of which activates Ypt1 or RAB1 through a common core of subunits and regulates complex localization through distinct subunits. Whereas TRAPPI and TRAPPII tether coated vesicles during endoplasmic reticulum to Golgi and intra-Golgi traffic, respectively, TRAPPIII has recently been shown to be required for autophagy.

TRAPPC6A (Trafficking protein particle complex subunit 6A) is a component of [this complex].
  Evidence (PMID 27066478; Homo sapiens): Transport protein particle (TRAPP; also known as trafficking protein particle), a multimeric guanine nucleotide-exchange factor for the yeast GTPase Ypt1 and its mammalian homologue, RAB1, regulates multiple membrane trafficking pathways. TRAPP complexes exist in three forms, each of which activates Ypt1 or RAB1 through a common core of subunits and regulates complex localization through distinct subunits. Whereas TRAPPI and TRAPPII tether coated vesicles during endoplasmic reticulum to Golgi and intra-Golgi traffic, respectively, TRAPPIII has recently been shown to be required for autophagy.

TRAPPC8 (Trafficking protein particle complex subunit 8) is a component of [this complex].
  Evidence (PMID 27066478; Homo sapiens): Transport protein particle (TRAPP; also known as trafficking protein particle), a multimeric guanine nucleotide-exchange factor for the yeast GTPase Ypt1 and its mammalian homologue, RAB1, regulates multiple membrane trafficking pathways. TRAPP complexes exist in three forms, each of which activates Ypt1 or RAB1 through a common core of subunits and regulates complex localization through distinct subunits. Whereas TRAPPI and TRAPPII tether coated vesicles during endoplasmic reticulum to Golgi and intra-Golgi traffic, respectively, TRAPPIII has recently been shown to be required for autophagy.

Regulated entity: TRAPP III complex, TRAPPC2 variant
Identifier: SIGNOR-C568
Members: TRAPPC11, TRAPPC6A, TRAPPC3, TRAPPC2, TRAPPC5, TRAPPC2L, TRAPPC8, TRAPPC1, TRAPPC12, TRAPPC4